MNXR113863: L-galactonate hydro-lyase (2-dehydro-3-deoxy-L-galactonate-forming)

Reaction: L-galactonate = 2-dehydro-3-deoxy-L-galactonate + H2O
Mass and charge balanced.
Compounds:
- L-galactonate (MNXM636; chebi:53071), C6H11O7, charge -1, SMILES O=C([O-])[C@@H](O)[C@H](O)[C@H](O)[C@@H](O)CO
- 2-dehydro-3-deoxy-L-galactonate (MNXM91910; chebi:75545), C6H9O6, charge -1, SMILES O=C([O-])C(=O)C[C@H](O)[C@@H](O)CO
- H2O (WATER; mnx:WATER), H2O, charge 0, SMILES [H]O[H]
EC numbers: 4.2.1.146 (L-galactonate dehydratase); 4.2.1.68 (L-fuconate dehydratase)

The same reaction in each source database:
- KEGG R10532 (L-galactonate hydro-lyase (2-dehydro-3-deoxy-L-galactonate-forming)): L-Galactonate <=> 2-Dehydro-3-deoxy-L-galactonate + H2O
- MetaCyc RXN-11380: L-galactonate => 2-dehydro-3-deoxy-L-galactonate + H2O
- Rhea 38103: L-galactonate = 2-dehydro-3-deoxy-L-galactonate + H2O
- SABIO-RK 10189: L-Galactonate = H2O + 2-Dehydro-3-deoxy-L-galactonate
- ModelSEED rxn21749 (L-galactonate dehydratase; L-galactonate hydro-lyase (2-dehydro-3-deoxy-L-galactonate-forming); RXN-11380.c): L-Galactonate = H2O + 2-keto-3-deoxy-L-galactonate
